Enzyme: (+)-epi-alpha-bisabolol synthase
EC 4.2.3.138
Class: Lyases > Carbon-oxygen lyases > Acting on phosphates
Systematic name: (2E,6E)-farnesyl-diphosphate diphosphate-lyase (cyclizing, (+)-epi-alpha-bisabolol-forming)

[Reaction]
* (2E,6E)-farnesyl diphosphate + H2O = (+)-epi-alpha-bisabolol + diphosphate

[Reactions in KEGG]
* trans,trans-Farnesyl diphosphate + H2O <=> (+)-epi-alpha-Bisabolol + Diphosphate (R10274)

[Substrates]
* (2E,6E)-farnesyl diphosphate; H2O

[Products]
* (+)-epi-alpha-bisabolol; diphosphate

[Pathways]
* Sesquiterpenoid and triterpenoid biosynthesis (map00909)

[Comment]
* Isolated from the plant Phyla dulcis (Aztec sweet herb). (+)-epi-alpha-Bisabolol is the precursor of the sweetener hernandulcin.

[Orthologs]
* (+)-epi-alpha-bisabolol synthase (TPS8, K21984)

[History]
* EC 4.2.3.138 created 2012

[References]
* Attia M et al. Molecular cloning and characterization of (+)-epi-alpha-bisabolol synthase, catalyzing the first step in the biosynthesis of the natural sweetener, hernandulcin, in Lippia dulcis. Arch Biochem Biophys 527:37-44 (2012) PMID:22867794
